Organism: Origanum vulgare (Wild marjoram)

Sub-pathway: isopentenyl diphosphate from 1-deoxy-D-xylulose 5-phosphate
Step 1 of 6: 1-deoxy-D-xylulose 5-phosphate reductoisomerase, gene DXR, UniProt H8ZW44, EC 1.1.1.267
  1-deoxy-D-xylulose 5-phosphate + NADPH + H(+) => 2-C-methyl-D-erythritol 4-phosphate + NADP(+) [RHEA:13717]
  Cofactors: Mn(2+), Mg(2+)
  Location: Plastid, chloroplast stroma
  Evidence for the pathway: curator inference

Pathway: isopentenyl diphosphate biosynthesis via DXP pathway (isoprenoid biosynthesis) in Origanum vulgare (Wild marjoram).
